methanophenazine (reduced) (cpd15898) in ModelSEED biochemistry

formula C37H52N2O, charge 0, mass 540.0

BiGG mphenh2

Formed in:
- 1.8 H+ [inside] + coenzyme ferredoxin 420-2 (reduced) [inside] + methanophenazine (oxidized) [inside] <=> 1.8 H+ [outside] + coenzyme ferredoxin 420-2 (oxidized) [inside] + methanophenazine (reduced) [inside] (rxn10513)
- 1.8 H+ [inside] + H2 [outside] + methanophenazine (oxidized) [inside] <=> 1.8 H+ [outside] + methanophenazine (reduced) [inside] (rxn10517)
Consumed in:
- heterodisulfide [inside] + methanophenazine (reduced) [inside] <=> 2.22045e-16 H+ [inside] + 2.22045e-16 H+ [outside] + CoM [inside] + HTP [inside] + methanophenazine (oxidized) [inside] (rxn10557)